Organism: Mus musculus
Source: PhosphoSitePlus regulatory sites

Modified sites with a known effect (3):
- S85 phosphorylation: FDDAVVQsDMKHWPF | domain HSP70 | function: molecular association, regulation | process: autophagy, induced | protein binding: PKM iso2 (induced); APP (induced); HK2 (induced) | PMID 34291435
- T265 phosphorylation: RAVRRLRtACERAKR | domain HSP70 | function: molecular association, regulation | protein binding: Calmodulin (disrupted) | PMID 37926156
- K561 trimethylation: EDEKLQGkINDEDKQ | domain HSP70 | function: protein stabilization | process: autophagy, induced | note: stabilization of HSC70 enhances the function in chaperone-mediated autophagy, the degradation of client proteins such as transcription factors myocyte enhancer factor 2A (Mef2A) and Mef2D | PMID 31346037

Protein: Hspa8 (heat shock protein family A (Hsp70) member 8)
Protein type: Chaperone; Heat shock protein; Nucleolus; RNA-binding
UniProt: P63017
